Pathway figure: TRAIL on Trial: Preclinical advances for cancer therapy
Paper: TRAIL on Trial: Preclinical advances for cancer therapy. Daniel W. Stuckey, et al. Trends Mol Med. ;19(11):10.1016/j.molmed.2013.08.007. PMC3880796, F2
Candidate Homo sapiens genes, from OCR of the figure and alias matching: BID, CASP3, DIABLO, CASP9, XIAP, BAX, APAF1, FADD

Caption: Apoptosis occurs through two pathways. The extrinsic apoptosis pathway occurs independently of p53 and requires the binding of pro-apoptotic ligands such as TRAIL. TRAIL can bind to four membrane-bound receptors (TRAIL-R1-4) and one soluble receptor (OPG). TRAIL-R1 and TRAIL-R2 contain a cytoplasmic death domain (DD) through which TRAIL can transmit an apoptotic signal. TRAIL-R3 and TRAIL-R4 also bind TRAIL, but because of the absence of a DD they are unable to initiate signaling. For this reason they are called decoy receptors. Binding of TRAIL to TRAIL-R1/2 leads to recruitment of the adaptor FADD and initiator procaspase-8 and 10 to rapidly form the DISC. Procaspase-8 and 10 are cleaved to form caspase-8 and 10 which activate effector caspase-3, 6 and 7 committing the cell to apoptose. At the DISC, variants of a protease-deficient caspase homolog called cFLIP inhibit the activation of caspase-8 and thus the propagation of apoptotic signaling. The intrinsic apoptosis pathway is initiated in response to cell stress such as chemotherapy and radiotherapy. This results in DNA damage causing the p53 oncogene to activate the pro-apoptotic Bcl-2 family proteins BAK and BAX. Pro-apoptotic proteins cytochrome c and Smac/DIABLO are released from mitochondria. Cytochrome c forms a protein complex, the apoptosome, with APAF-1 and activates caspase-9 which in turn activates effector caspase-3, 6 and 7 resulting in apoptosis. Smac/DIABLO inhibits apoptosis-inhibiting proteins such as XIAP, thus amplifying apoptotic signaling. APAF-1, Apoptotic protease activating factor-1; Bcl-2, B cell chronic lymphocytic leukaemia/lymphoma 2; BAK, Bcl-2 homologous antagonist/killer; BAX, Bcl-2-associated protein; FADD, Fas-associated death domain; cFLIP, cellular FLICE- inhibitory protein; DISC, Death-inducing signaling complex; SMAC, second mitochondria-derived activator of caspase; XIAP, X-linked inhibitor of apoptosis protein.
